Snapin (SNAP-associated protein)
Mus musculus, PhosphoSitePlus regulatory sites

Protein type: Vesicle
UniProt: Q9Z266

Modified sites with a known effect (1):
- S50 phosphorylation: HVHAVREsQVELREQ | domain Snapin_Pallidin | function: molecular association, regulation | process: cell growth, inhibited; cell motility, inhibited | protein binding: SNAP-25 (induced); DNCLI1 (disrupted) | PMID 21986494; 26108535
